Possible Homo sapiens genes, matched automatically to the figure's text: PHGDH, SHMT1, PSPH

Caption: General representation of serine biosynthesis in different organisms and its connection with different metabolic pathways. 3-PGA, 3-phosphoglycerate; 3PHP, 3-phosphohydroxypyruvate; 3-PS, 3-Phospho-l-Serine; PGDH, Phosphoglycerate dehydrogenase; PSAT, Phosphoserine aminotransferase; PSP, Phosphoserine phoshatase; SHMT, Serine hydroxymethyltransferase; Pi, PO; TCA, tricarboxylic acid cycle or Krebs cycle [].
Paper: Targeting the Serine Pathway: A Promising Approach against Tuberculosis? . Marie Haufroid, et al. Pharmaceuticals (Basel). 2019 Jun;12(2):66. PMC6630544, F4
Pathway figure: General representation of serine biosynthesis in different organisms and its connection with different metabolic pathways
